Automatic matches of the figure's words to Homo sapiens gene names (unchecked): ACSM3

Caption: Proposed altered metabolic pathway in the black group. The lower glucose levels along with the higher pyruvate and alanine levels may indicate increased flux through the glycolysis pathway. One of the intermediates of the glycolysis pathway, 3-phosphoglycerate can be used to actively synthesize serine (more abundant in the black group) and during one-carbon-metabolism serine acts as an one-carbon donor to the folate cycle, during which 1,5-methylene tetrahydrofolate and glycine (higher in the black group) are formed. In turn, the folate cycle is coupled to the methionine cycle in which both methionine and dimethylglycine was found to be more abundant in the black group. The methionine cycle is coupled to the transulfuration pathway leading to the formation of cysteine. Cysteine along with glutamate which can be synthesized from glutamine (more abundant in the black group) and glycine are involved in the synthesis of glutathione. Alternatively, if not used for glutathione synthesis glutamate can be converted to proline and upon hydroxylation 4-hydroxyproline is formed. Both glycine and 4-hydroxyproline are important for collagen biosynthesis and stability. Metabolites in blue and red text indicate lower and higher abundance respectively. SAH, S-adenosyl-homocysteine; SAM, S-adenosyl methionine; THF, tetrahydrofolate.
Paper: Central systolic pressure and a nonessential amino acid metabolomics profile: the African Prospective study on the Early Detection and Identification of Cardiovascular disease and Hypertension. Catharina M. Mels, et al. J Hypertens. 2019 Jun;37(6):1157-1166. PMC6513088, FIGURE 5
Pathway figure: Proposed altered metabolic pathway in the black group
